Complex: Shps1-Fyb-Skap55r complex
Species: Mammalia
Database: CORUM
Description: Analysis done in randomly growing normal cells and bone marrow derived macrophages (BMM) from mice homozygotic for the motheaten (me) mutation and in transfected COS-7 cell line. Formation of the complex was independent of SHP-1 and tyrosine phosphorylation of SHPS-1.
Functions: signaling; cell adhesion; phagocytosis
Cell line: COS-7 cells
Purification: coimmunoprecipitation
Reference: PMID 10469599

Subunits (3):
- Fyb: FYN-binding protein 
- Sirpa: Tyrosine-protein phosphatase non-receptor type substrate 1
- Skap2: Src kinase-associated phosphoprotein 2
